Organism: Homo sapiens
Source: CollecTRI2
Regulator class: DNA-binding transcription factor
Content: signed links from curated resources and from text mining of abstracts (ExTRI2); counts in brackets are statements of an increase or a decrease

Activated targets (16):
- AURKA (aurora kinase A): ExTRI2; PMID 33165575
- BBC3 (BCL2 binding component 3): ExTRI2; PMID 26519881
- BECN1 (beclin 1): ExTRI2; PMID 34801937
- BHLHE41 (basic helix-loop-helix family member e41): ExTRI2; PMID 30930899
- CCNE1 (cyclin E1): ExTRI2 (2 up, 0 down); PMID 11812999, 33649863
- CD274 (CD274 molecule): ExTRI2; PMID 34778251
- CDK1 (cyclin dependent kinase 1): ExTRI2, TRRUST (3 up, 0 down); PMID 23659165, 33649863
- CDKN1A (cyclin dependent kinase inhibitor 1A): ExTRI2, NTNU Curated (8 up, 0 down); PMID 22172947, 26519881
- E2F1 (E2F transcription factor 1): ExTRI2, TRRUST; PMID 23659165
- IFNA1 (interferon alpha 1): ExTRI2 (3 up, 0 down); PMID 27522115, 30297159
- IGHD (immunoglobulin heavy constant delta): ExTRI2 (12 up, 0 down); PMID 15203319, 16738337, 10921892, 16507996, 29232859, 19214191, 17400556, 22469780 and 1 more
- KDM3A (lysine demethylase 3A): ExTRI2 (2 up, 0 down); PMID 36008383
- RBL1 (RB transcriptional corepressor like 1): ExTRI2, TRRUST (2 up, 0 down); PMID 23659165, 33649863
- SREBF1 (sterol regulatory element binding transcription factor 1): ExTRI2 (4 up, 0 down); PMID 36786478
- TP53 (tumor protein p53): ExTRI2 (2 up, 0 down); PMID 26519881, 12136662, 22940738, 22172947
- TP53I3 (tumor protein p53 inducible protein 3): ExTRI2; PMID 26519881

Repressed targets (10):
- AKR1C3 (aldo-keto reductase family 1 member C3): ExTRI2 (0 up, 3 down); PMID 35257428
- ATP1A2 (ATPase Na+/K+ transporting subunit alpha 2): ExTRI2 (0 up, 2 down); PMID 35441443
- CD72 (CD72 molecule): ExTRI2; PMID 30930899
- CDC6 (cell division cycle 6): ExTRI2, TRRUST (1 up, 1 down); PMID 23659165
- DUSP12 (dual specificity phosphatase 12): ExTRI2; PMID 8921413
- MERTK (MER proto-oncogene, tyrosine kinase): ExTRI2 (0 up, 2 down); PMID 37659731
- NANOG (Nanog homeobox): ExTRI2; PMID 24511468
- PML (PML nuclear body scaffold): ExTRI2, TRRUST (1 up, 1 down); PMID 22010578
- POU5F1 (POU class 5 homeobox 1): ExTRI2; PMID 24511468
- SOX2 (SRY-box transcription factor 2): ExTRI2; PMID 24511468

Targets with no sign in the literature, given a positive sign by the database's default rules (10):
- CR2 (complement C3d receptor 2): TRRUST; PMID 19487031
- HMGA1 (high mobility group AT-hook 1): ExTRI2; PMID 31415216
- IGHV1-69 (immunoglobulin heavy variable 1-69): DoRothEA_A
- IGHV3-23 (immunoglobulin heavy variable 3-23): DoRothEA_A
- MYC (MYC proto-oncogene, bHLH transcription factor): ExTRI2; PMID 31415216
- PDCD1 (programmed cell death 1): ExTRI2; PMID 34778251
- STAT1 (signal transducer and activator of transcription 1): ExTRI2; PMID 27095787
- STK11 (serine/threonine kinase 11): ExTRI2; PMID 30553476
- VEGFA (vascular endothelial growth factor A): ExTRI2; PMID 31415216
- WNT1 (Wnt family member 1): ExTRI2; PMID 31415216

Regulator: ARID3A (AT-rich interaction domain 3A)
